Organism: Homo sapiens
Source: OmniPath curated transcription factor targets

Targets, with the resources that list them (3):
- BCL2 (BCL2 apoptosis regulator): TRRUST; PMID 20013802
- SOD2 (superoxide dismutase 2): TRRUST; PMID 18431487
- XPA (XPA, DNA damage recognition and repair factor): TRRUST; PMID 24953096

Transcription factor: DDB2 (damage specific DNA binding protein 2)
